MNXR118375: reaction in the MetaNetX namespace

Reaction: H(+) (MNXM1) + NADPH (MNXM738702) + ergosterol (MNXM741449) = ergosta-5,7-dien-3betabeta-ol (MNXM35558) + NADP(+) (MNXM5)
Mass and charge balanced.
Compounds:
- H(+) (MNXM1; mnx:PROTON), H, charge 1, SMILES [H+]
- NADPH (MNXM738702; chebi:57783), C21H26N7O17P3, charge -4, SMILES NC(=O)C1=CN([C@@H]2O[C@H](COP(=O)([O-])OP(=O)([O-])OC[C@H]3O[C@@H](N4C=NC5=C4N=CN=C5N)[C@H](OP(=O)([O-])[O-])[C@@H]3O)[C@@H](O)[C@H]2O)C=CC1
- ergosterol (MNXM741449; chebi:16933), C28H44O, charge 0, SMILES CC(C)[C@@H](C)/C=C/[C@@H](C)[C@H]1CC[C@H]2C3=CC=C4C[C@@H](O)CC[C@]4(C)[C@H]3CC[C@]12C
- ergosta-5,7-dien-3betabeta-ol (MNXM35558; chebi:66918), C28H46O, charge 0, SMILES CC(C)[C@@H](C)CC[C@@H](C)[C@H]1CC[C@H]2C3=CC=C4C[C@@H](O)CC[C@]4(C)[C@H]3CC[C@]12C
- NADP(+) (MNXM5; chebi:58349), C21H25N7O17P3, charge -3, SMILES NC(=O)C1=CC=C[N+]([C@@H]2O[C@H](COP(=O)([O-])OP(=O)([O-])OC[C@H]3O[C@@H](N4C=NC5=C4N=CN=C5N)[C@H](OP(=O)([O-])[O-])[C@@H]3O)[C@@H](O)[C@H]2O)=C1
EC numbers: 1.3.1

The same reaction in each source database:
- MetaCyc RXN-13884: ergosta-5,7-dienol + NADP+ => ergosterol + NADPH + H+
- ModelSEED rxn43781: NADP + ergosta-5,7-dienol = NADPH + H+ + Ergosterol
